RHEA:18133: sulfate adenylyltransferase (part 2 of 2)

Enzyme classification: EC 2.7.7.4, sulfate adenylyltransferase
Equation: sulfate + ATP + H(+) = adenosine 5'-phosphosulfate + diphosphate
Left side:
- sulfate: CHEBI:16189; formula O4S, charge -2; SMILES O=S(=O)([O-])[O-]
- ATP [ATP(4−)]: CHEBI:30616; formula C10H12N5O13P3, charge -4; SMILES Nc1ncnc2c1ncn2[C@@H]1O[C@H](COP(=O)([O-])OP(=O)([O-])OP(=O)([O-])[O-])[C@@H](O)[C@H]1O
- H(+) [hydron]: CHEBI:15378; formula H, charge 1; SMILES [H+]
Right side:
- adenosine 5'-phosphosulfate [5'-adenylyl sulfate(2−)]: CHEBI:58243; formula C10H12N5O10PS, charge -2; SMILES Nc1ncnc2c1ncn2[C@@H]1O[C@H](COP(=O)([O-])OS(=O)(=O)[O-])[C@@H](O)[C@H]1O
- diphosphate [diphosphate(3−)]: CHEBI:33019; formula HO7P2, charge -3; SMILES O=P([O-])([O-])OP(=O)([O-])O
Reaction SMILES (left to right): O=S(=O)([O-])[O-].NC1=NC=NC2=C1N=CN2[C@@H]1O[C@H](COP(=O)([O-])OP(=O)([O-])OP(=O)([O-])[O-])[C@@H](O)[C@H]1O.[H+]>>NC1=NC=NC2=C1N=CN2[C@@H]1O[C@H](COP(=O)([O-])OS(=O)(=O)[O-])[C@@H](O)[C@H]1O.O=P([O-])([O-])OP(=O)([O-])O
Status: approved, chemically balanced.
Gene Ontology function: GO:0004781 sulfate adenylyltransferase (ATP) activity
Cross-references: M-CSA M0287; Reactome R-HSA-174392.5; KEGG R00529; EcoCyc SULFATE-ADENYLYLTRANS-RXN; MetaCyc SULFATE-ADENYLYLTRANS-RXN

- Methylorubrum extorquens (strain PA1) (Methylobacterium extorquens): cysN, Sulfate adenylyltransferase subunit 1 (A9W4X1; by sequence model); cysD, Sulfate adenylyltransferase subunit 2 (A9W4X2; by sequence model)
- Methylorubrum populi (strain ATCC BAA-705 / NCIMB 13946 / BJ001) (Methylobacterium populi): cysN, Sulfate adenylyltransferase subunit 1 (B1Z7C0; by sequence model); cysD, Sulfate adenylyltransferase subunit 2 (B1Z7C1; by sequence model)
- Microcystis aeruginosa (strain NIES-843 / IAM M-2473): sat, Sulfate adenylyltransferase (B0JW81; by sequence model)
- Mucor circinelloides f. lusitanicus (Mucor racemosus var. lusitanicus): MET3, Sulfate adenylyltransferase (Q8J0I4; by sequence model)
- Mycobacterium bovis (strain ATCC BAA-935 / AF2122/97): cysD, Sulfate adenylyltransferase subunit 2 (P65671; by sequence model)
- Mycobacterium bovis (strain BCG / Pasteur 1173P2): cysD, Sulfate adenylyltransferase subunit 2 (A1KI72; by sequence model)
- Mycobacterium sp. (strain JLS): cysD, Sulfate adenylyltransferase subunit 2 (A3Q3I2; by sequence model)
- Mycobacterium sp. (strain KMS): cysD, Sulfate adenylyltransferase subunit 2 (A1UK27; by sequence model)
- Mycobacterium sp. (strain MCS): cysD, Sulfate adenylyltransferase subunit 2 (Q1B510; by sequence model)
- Mycobacterium tuberculosis (strain ATCC 25177 / H37Ra): cysD, Sulfate adenylyltransferase subunit 2 (A5U1Y3; by sequence model)
- Mycobacterium tuberculosis (strain ATCC 25618 / H37Rv): cysD, Sulfate adenylyltransferase subunit 2 (P9WIK1; by sequence model); cysNC, Bifunctional enzyme CysN/CysC (P9WNM5)
- Mycobacterium tuberculosis (strain CDC 1551 / Oshkosh): cysD, Sulfate adenylyltransferase subunit 2 (P9WIK0; by sequence model); cysNC, Bifunctional enzyme CysN/CysC (P9WNM4)
- Mycolicibacterium gilvum (strain PYR-GCK) (Mycobacterium gilvum (strain PYR-GCK)): cysD, Sulfate adenylyltransferase subunit 2 (A4T8Q2; by sequence model)
- Mycolicibacterium vanbaalenii (strain DSM 7251 / JCM 13017 / BCRC 16820 / KCTC 9966 / NRRL B-24157 / PYR-1) (Mycobacterium vanbaalenii): cysD, Sulfate adenylyltransferase subunit 2 (A1TDE9; by sequence model)
- Mycosarcoma maydis (Corn smut fungus) (Ustilago maydis): MET3, Sulfate adenylyltransferase (Q4P460; by sequence model)
- Myxococcus xanthus (strain DK1622): cysD, Sulfate adenylyltransferase subunit 2 (Q1D9W6; by sequence model)
- Neurospora crassa (strain ATCC 24698 / 74-OR23-1A / CBS 708.71 / DSM 1257 / FGSC 987): cys-11, Sulfate adenylyltransferase (Q7SE75; by sequence model)
- Nitrosopumilus maritimus (strain SCM1): sat, Sulfate adenylyltransferase (A9A541; by sequence model)
- Nocardia farcinica (strain IFM 10152): cysD, Sulfate adenylyltransferase subunit 2 (Q5YUA1; by sequence model)
- Nostoc punctiforme (strain ATCC 29133 / PCC 73102): sat, Sulfate adenylyltransferase (B2J5M3; by sequence model)
- Oceanobacillus iheyensis (strain DSM 14371 / CIP 107618 / JCM 11309 / KCTC 3954 / HTE831): sat, Sulfate adenylyltransferase (Q8EQN5; by sequence model)
- Parabacteroides distasonis (strain ATCC 8503 / DSM 20701 / CIP 104284 / JCM 5825 / NCTC 11152): cysD, Sulfate adenylyltransferase subunit 2 (A6LA51; by sequence model)
- Parastagonospora nodorum (strain SN15 / ATCC MYA-4574 / FGSC 10173) (Glume blotch fungus) (Phaeosphaeria nodorum): MET3, Sulfate adenylyltransferase (Q0V6P9; by sequence model)
- Pectobacterium atrosepticum (strain SCRI 1043 / ATCC BAA-672) (Erwinia carotovora subsp. atroseptica): cysD, Sulfate adenylyltransferase subunit 2 (Q6D1A5; by sequence model)
- Pectobacterium carotovorum subsp. carotovorum (strain PC1): cysD, Sulfate adenylyltransferase subunit 2 (C6DDH0; by sequence model)
- Pelodictyon phaeoclathratiforme (strain DSM 5477 / BU-1): sat, Sulfate adenylyltransferase (B4SAM9; by sequence model)
- Pelotomaculum thermopropionicum (strain DSM 13744 / JCM 10971 / SI): sat, Sulfate adenylyltransferase (A5D5R7; by sequence model)
- Penicillium chrysogenum (Penicillium notatum): met3, Sulfate adenylyltransferase (Q12650; by sequence model)
- Persephonella marina (strain DSM 14350 / EX-H1): sat, Sulfate adenylyltransferase (C0QSU0; by sequence model)
- Petrotoga mobilis (strain DSM 10674 / SJ95): sat, Sulfate adenylyltransferase (A9BFU2; by sequence model)
- Phocaeicola vulgatus (strain ATCC 8482 / DSM 1447 / JCM 5826 / CCUG 4940 / NBRC 14291 / NCTC 11154) (Bacteroides vulgatus): cysD, Sulfate adenylyltransferase subunit 2 (A6KXG8; by sequence model)
- Photobacterium profundum (strain SS9): cysD, Sulfate adenylyltransferase subunit 2 (Q6LM68; by sequence model); cysN, Sulfate adenylyltransferase subunit 1 (Q6LM69; by sequence model)
- Photorhabdus laumondii subsp. laumondii (strain DSM 15139 / CIP 105565 / TT01) (Photorhabdus luminescens subsp. laumondii): cysN, Sulfate adenylyltransferase subunit 1 (Q7N8L0; by sequence model); cysD, Sulfate adenylyltransferase subunit 2 (Q7N8L1; by sequence model)
- Picosynechococcus sp. (strain ATCC 27264 / PCC 7002 / PR-6) (Agmenellum quadruplicatum): sat, Sulfate adenylyltransferase (B1XLP7; by sequence model)
- Populus euphratica (Euphrates poplar): Sulfate adenylyltransferase (P84547; by similarity)
- Proteus mirabilis (strain HI4320): cysD, Sulfate adenylyltransferase subunit 2 (B4F231; by sequence model)
- Pseudoalteromonas atlantica (strain T6c / ATCC BAA-1087): cysD, Sulfate adenylyltransferase subunit 2 (Q15VB5; by sequence model); cysN, Sulfate adenylyltransferase subunit 1 (Q15VB8; by sequence model)
- Pseudoalteromonas translucida (strain TAC 125): cysD, Sulfate adenylyltransferase subunit 2 (Q3ILR0; by sequence model)
- Pseudomonas aeruginosa (strain ATCC 15692 / DSM 22644 / CIP 104116 / JCM 14847 / LMG 12228 / 1C / PRS 101 / PAO1): cysD, Sulfate adenylyltransferase subunit 2 (O50273; by sequence model); cysNC, Bifunctional enzyme CysN/CysC (O50274)
- Pseudomonas aeruginosa (strain LESB58): cysD, Sulfate adenylyltransferase subunit 2 (B7UZY2; by sequence model)
- Pseudomonas aeruginosa (strain UCBPP-PA14): cysD, Sulfate adenylyltransferase subunit 2 (Q02GZ8; by sequence model)
- Pseudomonas entomophila (strain DSM 28517 / CCUG 61470 / CECT 7985 / L48): cysD, Sulfate adenylyltransferase subunit 2 (Q1I585; by sequence model)
- Pseudomonas fluorescens (strain ATCC BAA-477 / NRRL B-23932 / Pf-5): cysD, Sulfate adenylyltransferase subunit 2 (Q4KI67; by sequence model)
- Pseudomonas fluorescens (strain Pf0-1): cysD, Sulfate adenylyltransferase subunit 2 (Q3KHY6; by sequence model)
- Pseudomonas fluorescens (strain SBW25): cysD, Sulfate adenylyltransferase subunit 2 (C3KDP1; by sequence model)
- Pseudomonas paraeruginosa (strain DSM 24068 / PA7) (Pseudomonas aeruginosa (strain PA7)): cysD, Sulfate adenylyltransferase subunit 2 (A6VBB6; by sequence model)
- Pseudomonas putida (strain ATCC 47054 / DSM 6125 / CFBP 8728 / NCIMB 11950 / KT2440): cysD, Sulfate adenylyltransferase subunit 2 (Q88NA9; by sequence model)
- Pseudomonas putida (strain ATCC 700007 / DSM 6899 / JCM 31910 / BCRC 17059 / LMG 24140 / F1): cysD, Sulfate adenylyltransferase subunit 2 (A5W8T2; by sequence model)
- Pseudomonas putida (strain GB-1): cysD, Sulfate adenylyltransferase subunit 2 (B0KGN7; by sequence model)
- Pseudomonas putida (strain W619): cysD, Sulfate adenylyltransferase subunit 2 (B1J166; by sequence model)
- Pseudomonas savastanoi pv. phaseolicola (strain 1448A / Race 6) (Pseudomonas syringae pv. phaseolicola (strain 1448A / Race 6)): cysD, Sulfate adenylyltransferase subunit 2 (Q48ED3; by sequence model)
- Pseudomonas syringae pv. syringae (strain B728a): cysD, Sulfate adenylyltransferase subunit 2 (Q4ZNW4; by sequence model)
- Pseudomonas syringae pv. tomato (strain ATCC BAA-871 / DC3000): cysD, Sulfate adenylyltransferase subunit 2 (Q87WW0; by sequence model)
- Psychrobacter arcticus (strain DSM 17307 / VKM B-2377 / 273-4): sat, Sulfate adenylyltransferase (Q4FST7; by sequence model)
- Psychrobacter cryohalolentis (strain ATCC BAA-1226 / DSM 17306 / VKM B-2378 / K5): sat, Sulfate adenylyltransferase (Q1QAY1; by sequence model)
- Psychrobacter sp. (strain PRwf-1): sat, Sulfate adenylyltransferase (A5WEH0; by sequence model)
- Psychromonas ingrahamii (strain DSM 17664 / CCUG 51855 / 37): cysD, Sulfate adenylyltransferase subunit 2 (A1ST25; by sequence model); cysN, Sulfate adenylyltransferase subunit 1 (A1ST27; by sequence model)
- Pyrococcus abyssi (strain GE5 / Orsay): sat, Sulfate adenylyltransferase (P56863)
- Rhizobium etli (strain ATCC 51251 / DSM 11541 / JCM 21823 / NBRC 15573 / CFN 42): cysD, Sulfate adenylyltransferase subunit 2 (Q2KB48; by sequence model)
- Rhizobium etli (strain CIAT 652): cysD, Sulfate adenylyltransferase subunit 2 (B3PTD3; by sequence model)
- Rhizobium johnstonii (strain DSM 114642 / LMG 32736 / 3841) (Rhizobium leguminosarum bv. viciae): cysD, Sulfate adenylyltransferase subunit 2 (Q1MJV3; by sequence model)
- Rhizobium leguminosarum bv. trifolii (strain WSM2304): cysD, Sulfate adenylyltransferase subunit 2 (B5ZUF6; by sequence model)
- Rhizobium meliloti (strain 1021) (Ensifer meliloti) (Sinorhizobium meliloti): nodP, Sulfate adenylyltransferase subunit 2 (P13441); nodQ, Bifunctional enzyme NodQ (P13442); cysD, Sulfate adenylyltransferase subunit 2 (P56892); cysN, Sulfate adenylyltransferase subunit 1 (P56893; by sequence model)
- Rhizobium rhizogenes (strain K84 / ATCC BAA-868) (Agrobacterium radiobacter): cysN, Sulfate adenylyltransferase subunit 1 (B9JB95; by sequence model); cysD, Sulfate adenylyltransferase subunit 2 (B9JB96; by sequence model)
- Rhizobium sp. (strain BR816): nodP, Sulfate adenylyltransferase subunit 2 (O07308); nodQ, Bifunctional enzyme NodQ (O07309)
- Rhizobium sp. (strain N33): nodP, Sulfate adenylyltransferase subunit 2 (P72338); nodQ, Bifunctional enzyme NodQ (P72339)
- Rhizobium tropici: cysD, Sulfate adenylyltransferase subunit 2 (O33580); cysN, Sulfate adenylyltransferase subunit 1 (O33581; by sequence model); nodQ, Bifunctional enzyme NodQ (P52978); nodP, Sulfate adenylyltransferase subunit 2 (P52995)
- Rhodopirellula baltica (strain DSM 10527 / NCIMB 13988 / SH1): cysNC, Bifunctional enzyme CysN/CysC (Q7UMW2)
- Rhodopseudomonas palustris (strain BisA53): cysD, Sulfate adenylyltransferase subunit 2 (Q07UU1; by sequence model)
- Rhodopseudomonas palustris (strain BisB18): cysD, Sulfate adenylyltransferase subunit 2 (Q21D94; by sequence model)
- Rhodospirillum rubrum (strain ATCC 11170 / ATH 1.1.1 / DSM 467 / LMG 4362 / NCIMB 8255 / S1): cysD, Sulfate adenylyltransferase subunit 2 (Q2RS06; by sequence model)
- Riftia pachyptila sulfur-oxidizing endosymbiont: sat, Sulfate adenylyltransferase (Q54506)
- Rippkaea orientalis (strain PCC 8801 / RF-1) (Cyanothece sp. (strain PCC 8801)): sat, Sulfate adenylyltransferase (B7JVS6; by sequence model)
- Rubrobacter xylanophilus (strain DSM 9941 / JCM 11954 / NBRC 16129 / PRD-1): sat, Sulfate adenylyltransferase (Q1AXE5; by sequence model)
- Ruthia magnifica subsp. Calyptogena magnifica: sat, Sulfate adenylyltransferase (A1AVC7; by sequence model)
- Saccharomyces cerevisiae (strain ATCC 204508 / S288c) (Baker's yeast): MET3, Sulfate adenylyltransferase (P08536; by sequence model)
- Saccharophagus degradans (strain 2-40 / ATCC 43961 / DSM 17024): cysD, Sulfate adenylyltransferase subunit 2 (Q21IS4; by sequence model); cysN, Sulfate adenylyltransferase subunit 1 (Q21IS6; by sequence model)
- Salmonella agona (strain SL483): cysN, Sulfate adenylyltransferase subunit 1 (B5F415; by sequence model); cysD, Sulfate adenylyltransferase subunit 2 (B5F416; by sequence model)
- Salmonella arizonae (strain ATCC BAA-731 / CDC346-86 / RSK2980): cysD, Sulfate adenylyltransferase subunit 2 (A9MF23; by sequence model); cysN, Sulfate adenylyltransferase subunit 1 (A9MF24; by sequence model)
- Salmonella choleraesuis (strain SC-B67): cysD, Sulfate adenylyltransferase subunit 2 (Q57KI9; by sequence model); cysN, Sulfate adenylyltransferase subunit 1 (Q57KJ0; by sequence model)
- Salmonella dublin (strain CT_02021853): cysN, Sulfate adenylyltransferase subunit 1 (B5FTS9; by sequence model); cysD, Sulfate adenylyltransferase subunit 2 (B5FTT0; by sequence model)
- Salmonella enteritidis PT4 (strain P125109): cysN, Sulfate adenylyltransferase subunit 1 (B5QW22; by sequence model); cysD, Sulfate adenylyltransferase subunit 2 (B5QW23; by sequence model)
- Salmonella gallinarum (strain 287/91 / NCTC 13346): cysN, Sulfate adenylyltransferase subunit 1 (B5RDQ7; by sequence model); cysD, Sulfate adenylyltransferase subunit 2 (B5RDQ8; by sequence model)
- Salmonella heidelberg (strain SL476): cysN, Sulfate adenylyltransferase subunit 1 (B4TFX1; by sequence model); cysD, Sulfate adenylyltransferase subunit 2 (B4TFX2; by sequence model)
- Salmonella newport (strain SL254): cysN, Sulfate adenylyltransferase subunit 1 (B4T461; by sequence model); cysD, Sulfate adenylyltransferase subunit 2 (B4T462; by sequence model)
- Salmonella paratyphi A (strain AKU_12601): cysN, Sulfate adenylyltransferase subunit 1 (B5BEY8; by sequence model); cysD, Sulfate adenylyltransferase subunit 2 (B5BEY9; by sequence model)
- Salmonella paratyphi A (strain ATCC 9150 / SARB42): cysD, Sulfate adenylyltransferase subunit 2 (Q5PEH1; by sequence model); cysN, Sulfate adenylyltransferase subunit 1 (Q5PEH2; by sequence model)
- Salmonella paratyphi B (strain ATCC BAA-1250 / SPB7): cysN, Sulfate adenylyltransferase subunit 1 (A9N2D8; by sequence model); cysD, Sulfate adenylyltransferase subunit 2 (A9N2D9; by sequence model)
- Salmonella paratyphi C (strain RKS4594): cysN, Sulfate adenylyltransferase subunit 1 (C0PXB1; by sequence model)
- Salmonella schwarzengrund (strain CVM19633): cysN, Sulfate adenylyltransferase subunit 1 (B4TTW5; by sequence model); cysD, Sulfate adenylyltransferase subunit 2 (B4TTW6; by sequence model)
- Salmonella typhi: cysD, Sulfate adenylyltransferase subunit 2 (P65673; by sequence model); cysN, Sulfate adenylyltransferase subunit 1 (Q8Z470; by sequence model)
- Salmonella typhimurium (strain LT2 / SGSC1412 / ATCC 700720): cysD, Sulfate adenylyltransferase subunit 2 (P65672; by sequence model); cysN, Sulfate adenylyltransferase subunit 1 (Q8ZMF5; by sequence model)
- Schizosaccharomyces pombe (strain 972 / ATCC 24843) (Fission yeast): sua1, Sulfate adenylyltransferase (P78937; by sequence model)
- Serratia proteamaculans (strain 568): cysD, Sulfate adenylyltransferase subunit 2 (A8G9Y4; by sequence model)
- Shewanella amazonensis (strain ATCC BAA-1098 / SB2B): cysD, Sulfate adenylyltransferase subunit 2 (A1S9N7; by sequence model)
- Shewanella baltica (strain OS155 / ATCC BAA-1091): cysD, Sulfate adenylyltransferase subunit 2 (A3D822; by sequence model)
- Shewanella baltica (strain OS185): cysD, Sulfate adenylyltransferase subunit 2 (A6WJU3; by sequence model)
- Shewanella baltica (strain OS195): cysD, Sulfate adenylyltransferase subunit 2 (A9L389; by sequence model)
- Shewanella baltica (strain OS223): cysD, Sulfate adenylyltransferase subunit 2 (B8EE60; by sequence model)
- Shewanella denitrificans (strain OS217 / ATCC BAA-1090 / DSM 15013): cysD, Sulfate adenylyltransferase subunit 2 (Q12QM9; by sequence model)
- Shewanella frigidimarina (strain NCIMB 400): cysD, Sulfate adenylyltransferase subunit 2 (Q07Y91; by sequence model)
- Shewanella halifaxensis (strain HAW-EB4): cysD, Sulfate adenylyltransferase subunit 2 (B0TTD5; by sequence model)
- Shewanella loihica (strain ATCC BAA-1088 / PV-4): cysD, Sulfate adenylyltransferase subunit 2 (A3QCU1; by sequence model)
- Shewanella oneidensis (strain ATCC 700550 / JCM 31522 / CIP 106686 / LMG 19005 / NCIMB 14063 / MR-1): cysD, Sulfate adenylyltransferase subunit 2 (Q8EB09; by sequence model); cysN, Sulfate adenylyltransferase subunit 1 (Q8EB10; by sequence model)
- Shewanella pealeana (strain ATCC 700345 / ANG-SQ1): cysD, Sulfate adenylyltransferase subunit 2 (A8H0A3; by sequence model)
- Shewanella piezotolerans (strain WP3 / JCM 13877): cysD, Sulfate adenylyltransferase subunit 2 (B8CSV0; by sequence model)
- Shewanella putrefaciens (strain CN-32 / ATCC BAA-453): cysD, Sulfate adenylyltransferase subunit 2 (A4Y9X3; by sequence model)
- Shewanella sediminis (strain HAW-EB3): cysD1, Sulfate adenylyltransferase subunit 2 1 (A8FXJ5; by sequence model); cysD2, Sulfate adenylyltransferase subunit 2 2 (A8FXM2; by sequence model)
- Shewanella sp. (strain ANA-3): cysD, Sulfate adenylyltransferase subunit 2 (A0KTI2; by sequence model)
- Shewanella sp. (strain MR-4): cysD, Sulfate adenylyltransferase subunit 2 (Q0HFM4; by sequence model)
- Shewanella sp. (strain MR-7): cysD, Sulfate adenylyltransferase subunit 2 (Q0HYA6; by sequence model)
- Shewanella sp. (strain W3-18-1): cysD, Sulfate adenylyltransferase subunit 2 (A1RGF7; by sequence model)
- Shewanella woodyi (strain ATCC 51908 / MS32): cysD, Sulfate adenylyltransferase subunit 2 (B1KMH3; by sequence model); cysN, Sulfate adenylyltransferase subunit 1 (B1KMH4; by sequence model)
- Shigella boydii serotype 18 (strain CDC 3083-94 / BS512): cysD, Sulfate adenylyltransferase subunit 2 (B2TZH9; by sequence model); cysN, Sulfate adenylyltransferase subunit 1 (B2TZI0; by sequence model)
- Shigella boydii serotype 4 (strain Sb227): cysN, Sulfate adenylyltransferase subunit 1 (Q31XB3; by sequence model); cysD, Sulfate adenylyltransferase subunit 2 (Q31XB4; by sequence model)
- Shigella dysenteriae serotype 1 (strain Sd197): cysD, Sulfate adenylyltransferase subunit 2 (Q32CH8; by sequence model); cysN, Sulfate adenylyltransferase subunit 1 (Q32CH9; by sequence model)
- Shigella flexneri: cysD, Sulfate adenylyltransferase subunit 2 (P59740; by sequence model); cysN, Sulfate adenylyltransferase subunit 1 (Q83JX8; by sequence model)
- Shigella flexneri serotype 5b (strain 8401): cysN, Sulfate adenylyltransferase subunit 1 (Q0T1I2; by sequence model); cysD, Sulfate adenylyltransferase subunit 2 (Q0T1I3; by sequence model)
- Shigella sonnei (strain Ss046): cysD, Sulfate adenylyltransferase subunit 2 (Q3YYB0; by sequence model); cysN, Sulfate adenylyltransferase subunit 1 (Q3YYB1; by sequence model)
- Shouchella clausii (strain KSM-K16) (Alkalihalobacillus clausii): sat, Sulfate adenylyltransferase (Q5WKF4; by sequence model)
- Sodalis glossinidius (strain morsitans): cysN, Sulfate adenylyltransferase subunit 1 (Q2NVM8; by sequence model); cysD, Sulfate adenylyltransferase subunit 2 (Q2NVM9; by sequence model)
- Sorangium cellulosum (strain So ce56) (Polyangium cellulosum (strain So ce56)): sat1/cysC1, Probable bifunctional SAT/APS kinase 1 (A9ENT2); sat2/cysC2, Probable bifunctional SAT/APS kinase 2 (A9G7W0)
- Staphylococcus carnosus (strain TM300): sat, Sulfate adenylyltransferase (B9DLL5; by sequence model)
- Staphylococcus epidermidis (strain ATCC 12228 / FDA PCI 1200): sat, Sulfate adenylyltransferase (Q8CR03; by sequence model)
- Staphylococcus epidermidis (strain ATCC 35984 / DSM 28319 / BCRC 17069 / CCUG 31568 / BM 3577 / RP62A): sat, Sulfate adenylyltransferase (Q5HL01; by sequence model)
- Staphylococcus haemolyticus (strain JCSC1435): sat, Sulfate adenylyltransferase (Q4L9E7; by sequence model)
- Staphylococcus saprophyticus subsp. saprophyticus (strain ATCC 15305 / DSM 20229 / NCIMB 8711 / NCTC 7292 / S-41): sat, Sulfate adenylyltransferase (Q49UM4; by sequence model)
- Staphylothermus marinus (strain ATCC 43588 / DSM 3639 / JCM 9404 / F1): sat, Sulfate adenylyltransferase (A3DLD9; by sequence model)
- Streptomyces lavendulae: mmcV, Sulfate adenylyltransferase subunit 2 (Q9X5U0)
- Stutzerimonas stutzeri (strain A1501) (Pseudomonas stutzeri): cysD, Sulfate adenylyltransferase subunit 2 (A4VIE6; by sequence model)
- Sulfurimonas denitrificans (strain ATCC 33889 / DSM 1251) (Thiomicrospira denitrificans (strain ATCC 33889 / DSM 1251)): cysD, Sulfate adenylyltransferase subunit 2 (Q30U93; by sequence model)
- Sulfurovum sp. (strain NBC37-1): cysN, Sulfate adenylyltransferase subunit 1 (A6QB12; by sequence model); cysD, Sulfate adenylyltransferase subunit 2 (A6QB13; by sequence model)
- Symbiobacterium thermophilum (strain DSM 24528 / JCM 14929 / IAM 14863 / T): sat, Sulfate adenylyltransferase (Q67QB5; by sequence model)
- Synechococcus elongatus (strain ATCC 33912 / PCC 7942 / FACHB-805) (Anacystis nidulans R2): sat, Sulfate adenylyltransferase (Q31RJ2; by sequence model)
- Synechococcus sp. (strain ATCC 27144 / PCC 6301 / SAUG 1402/1) (Anacystis nidulans): sat, Sulfate adenylyltransferase (Q5N2R3; by sequence model)
- Synechococcus sp. (strain JA-3-3Ab) (Cyanobacteria bacterium Yellowstone A-Prime): sat, Sulfate adenylyltransferase (Q2JU97; by sequence model)
- Synechocystis sp. (strain ATCC 27184 / PCC 6803 / Kazusa): sat, Sulfate adenylyltransferase (P74241)
- Syntrophobacter fumaroxidans (strain DSM 10017 / MPOB): sat, Sulfate adenylyltransferase (A0LH38; by sequence model)
- Syntrophotalea carbinolica (strain DSM 2380 / NBRC 103641 / GraBd1) (Pelobacter carbinolicus): cysD, Sulfate adenylyltransferase subunit 2 (Q3A3P5; by sequence model)
- Teredinibacter turnerae (strain ATCC 39867 / T7901): cysN, Sulfate adenylyltransferase subunit 1 (C5BSJ5; by sequence model)
- Thermococcus onnurineus (strain NA1): sat, Sulfate adenylyltransferase (B6YUW9; by sequence model)
- Thiobacillus denitrificans (strain ATCC 25259 / T1): sat, Sulfate adenylyltransferase (Q3SEZ6; by sequence model)
- Tolumonas auensis (strain DSM 9187 / NBRC 110442 / TA 4): cysN, Sulfate adenylyltransferase subunit 1 (C4LAG3; by sequence model)
- Trichlorobacter lovleyi (strain ATCC BAA-1151 / DSM 17278 / SZ) (Geobacter lovleyi): cysD, Sulfate adenylyltransferase subunit 2 (B3E8X9; by sequence model)
- Trichodesmium erythraeum (strain IMS101): sat, Sulfate adenylyltransferase (Q111K4; by sequence model)
- Trichormus variabilis (strain ATCC 29413 / PCC 7937) (Anabaena variabilis): sat, Sulfate adenylyltransferase (Q3MAI6; by sequence model)
- Urechis caupo (Innkeeper worm) (Spoonworm): Bifunctional 3'-phosphoadenosine 5'-phosphosulfate synthase (Q27128; physiological direction left-to-right; curator inference; PMID:8522184)
- Vesicomyosocius okutanii subsp. Calyptogena okutanii (strain HA): sat, Sulfate adenylyltransferase (A5CXS6; by sequence model)
- Vibrio atlanticus (strain LGP32) (Vibrio splendidus (strain Mel32)): cysN, Sulfate adenylyltransferase subunit 1 (B7VKY2; by sequence model); cysD, Sulfate adenylyltransferase subunit 2 (B7VKY3; by sequence model)
- Vibrio campbellii (strain ATCC BAA-1116): cysN, Sulfate adenylyltransferase subunit 1 (A7MWE9; by sequence model); cysD, Sulfate adenylyltransferase subunit 2 (A7MWG4; by sequence model)
- Vibrio cholerae serotype O1 (strain ATCC 39315 / El Tor Inaba N16961): cysD, Sulfate adenylyltransferase subunit 2 (Q9KP19; by sequence model); cysN, Sulfate adenylyltransferase subunit 1 (Q9KP20; by sequence model)
- Vibrio cholerae serotype O1 (strain ATCC 39541 / Classical Ogawa 395 / O395): cysN, Sulfate adenylyltransferase subunit 1 (A5F578; by sequence model); cysD, Sulfate adenylyltransferase subunit 2 (A5F579; by sequence model)
- Vibrio cholerae serotype O1 (strain M66-2): cysN, Sulfate adenylyltransferase subunit 1 (C3LRM1; by sequence model); cysD, Sulfate adenylyltransferase subunit 2 (C3LRM2; by sequence model)
- Vibrio parahaemolyticus serotype O3:K6 (strain RIMD 2210633): cysN, Sulfate adenylyltransferase subunit 1 (Q87SX9; by sequence model); cysD, Sulfate adenylyltransferase subunit 2 (Q87SY0; by sequence model)
- Vibrio vulnificus (strain CMCP6): cysD, Sulfate adenylyltransferase subunit 2 (Q8DE72; by sequence model); cysN, Sulfate adenylyltransferase subunit 1 (Q8DE73; by sequence model)
- Vibrio vulnificus (strain YJ016): cysN, Sulfate adenylyltransferase subunit 1 (Q7MPF2; by sequence model); cysD, Sulfate adenylyltransferase subunit 2 (Q7MPF3; by sequence model)
- Xanthomonas campestris pv. campestris (strain 8004): cysD, Sulfate adenylyltransferase subunit 2 (Q4UY06; by sequence model)
- Xanthomonas campestris pv. campestris (strain ATCC 33913 / DSM 3586 / NCPPB 528 / LMG 568 / P 25): cysD, Sulfate adenylyltransferase subunit 2 (Q8P610; by sequence model)
- Xanthomonas campestris pv. campestris (strain B100): cysD, Sulfate adenylyltransferase subunit 2 (B0RPG8; by sequence model)
- Xanthomonas citri pv. citri (strain 306): cysD, Sulfate adenylyltransferase subunit 2 (Q8PHD0; by sequence model)
- Xanthomonas euvesicatoria pv. vesicatoria (strain 85-10) (Xanthomonas campestris pv. vesicatoria): cysD, Sulfate adenylyltransferase subunit 2 (Q3BPY6; by sequence model)
- Xanthomonas oryzae pv. oryzae (strain MAFF 311018): cysD, Sulfate adenylyltransferase subunit 2 (Q2P0H4; by sequence model)
- Xanthomonas oryzae pv. oryzae (strain PXO99A): cysD, Sulfate adenylyltransferase subunit 2 (B2SI03; by sequence model)
- Xylella fastidiosa (strain 9a5c): cysNC, Bifunctional enzyme CysN/CysC (Q9PD78); cysD, Sulfate adenylyltransferase subunit 2 (Q9PD79; by sequence model)
- Xylella fastidiosa (strain Temecula1 / ATCC 700964): cysNC, Bifunctional enzyme CysN/CysC (Q87DG7); cysD, Sulfate adenylyltransferase subunit 2 (Q87DG8; by sequence model)
- Yarrowia lipolytica (strain CLIB 122 / E 150) (Yeast) (Candida lipolytica): MET3, Sulfate adenylyltransferase (Q6CFD2; by sequence model)
- Yersinia enterocolitica serotype O:8 / biotype 1B (strain NCTC 13174 / 8081): cysD, Sulfate adenylyltransferase subunit 2 (A1JJS9; by sequence model); cysN, Sulfate adenylyltransferase subunit 1 (A1JJT0; by sequence model)
- Yersinia pestis: cysD, Sulfate adenylyltransferase subunit 2 (Q8ZBP1; by sequence model); cysN, Sulfate adenylyltransferase subunit 1 (Q8ZBP2; by sequence model)
- Yersinia pestis (strain Pestoides F): cysD, Sulfate adenylyltransferase subunit 2 (A4TPZ2; by sequence model)
- Yersinia pestis bv. Antiqua (strain Angola): cysD, Sulfate adenylyltransferase subunit 2 (A9R1C3; by sequence model)
- Yersinia pestis bv. Antiqua (strain Antiqua): cysD, Sulfate adenylyltransferase subunit 2 (Q1C483; by sequence model)
- Yersinia pestis bv. Antiqua (strain Nepal516): cysD, Sulfate adenylyltransferase subunit 2 (Q1CLS1; by sequence model)
- Yersinia pseudotuberculosis serotype I (strain IP32953): cysN, Sulfate adenylyltransferase subunit 1 (Q66EC7; by sequence model); cysD, Sulfate adenylyltransferase subunit 2 (Q66EC8; by sequence model)
- Yersinia pseudotuberculosis serotype IB (strain PB1/+): cysD, Sulfate adenylyltransferase subunit 2 (B2K572; by sequence model)
- Yersinia pseudotuberculosis serotype O:1b (strain IP 31758): cysN, Sulfate adenylyltransferase subunit 1 (A7FLY2; by sequence model); cysD, Sulfate adenylyltransferase subunit 2 (A7FLY3; by sequence model)
- Yersinia pseudotuberculosis serotype O:3 (strain YPIII): cysD, Sulfate adenylyltransferase subunit 2 (B1JJG3; by sequence model)
- Zymomonas mobilis subsp. mobilis (strain ATCC 31821 / ZM4 / CP4): cysD, Sulfate adenylyltransferase subunit 2 (Q5NRM5; by sequence model)

Literature: PMID:7493984, PMID:15755455, PMID:7487067, PMID:11157739, PMID:16229483, PMID:16895327, PMID:9668121, PMID:14747722
